Organism: Escherichia coli K-12

Transport
Deoxycytidine: Periplasmic Space => Cytosol; Hydrogen Ion: Periplasmic Space => Cytosol; transporter in Inner Membrane
Deoxyuridine: Periplasmic Space => Cytosol; Hydrogen Ion: Periplasmic Space => Cytosol; transporter in Inner Membrane
Thymidine: Periplasmic Space => Cytosol; Hydrogen Ion: Periplasmic Space => Cytosol; transporter in Inner Membrane
Adenosine: Periplasmic Space => Cytosol; Hydrogen Ion: Periplasmic Space => Cytosol; transporter in Inner Membrane

Function
Involved in nucleoside:sodium symporter activity. Transports nucleosides with a high affinity except guanosine and deoxyguanosine. Driven by a proton motive force.

Enzyme or complex: nucleoside:H+ symporter NupC (Nucleoside permease nupC, nupC, UniProt P0AFF2)